MNXR201771: reaction in the MetaNetX namespace

Reaction: S-adenosyl-L-homocysteine + 1,6-dimethoxyphenazine N(5)-oxide = S-adenosyl-L-methionine + 1-hydroxy-6-methoxyphenazine N(10)-oxide
Mass and charge balanced.
Compounds:
- S-adenosyl-L-homocysteine (MNXM1102167; chebi:57856), C14H20N6O5S, charge 0, SMILES NC1=NC=NC2=C1N=CN2[C@@H]1O[C@H](CSCC[C@H]([NH3+])C(=O)[O-])[C@@H](O)[C@H]1O
- 1,6-dimethoxyphenazine N(5)-oxide (MNXM1377724; chebi:192369), C14H12N2O3, charge 0, SMILES COC1=CC=CC2=C1N=C1C=CC=C(OC)C1=[N+]2[O-]
- S-adenosyl-L-methionine (MNXM1363767; chebi:59789), C15H23N6O5S, charge 1, SMILES C[S+](CC[C@H]([NH3+])C(=O)[O-])C[C@H]1O[C@@H](N2C=NC3=C2N=CN=C3N)[C@H](O)[C@@H]1O
- 1-hydroxy-6-methoxyphenazine N(10)-oxide (MNXM1377723; chebi:192368), C13H9N2O3, charge -1, SMILES COC1=CC=CC2=C1N=C1C=CC=C([O-])C1=[N+]2[O-]

The same reaction in each source database:
- Rhea 72635: 1-hydroxy-6-methoxyphenazine N(10)-oxide + S-adenosyl-L-methionine = 1,6-dimethoxyphenazine N(5)-oxide + S-adenosyl-L-homocysteine
